Text mining of the figure suggests these Homo sapiens genes: RAB3A, SNAR-E, SLC17A6, STX3, RAB34, STX18

Caption: Downregulated genes of SOD3 mutants are associated with synaptic dysregulation. GO pathway analysis enriched for the Synaptic Vesicle Cycle pathway in both the downregulated gene lists of over-expresser and knockout animals. Genes downregulated the over-expresser are denoted in green along with a green arrowhead, while those downregulated in the knockout are in red with a red arrowhead. The gene downregulated in both is designated in dark blue with both red and green arrowheads.
Paper: Modulation of SOD3 Levels Is Detrimental to Retinal Homeostasis. Larissa Ikelle, et al. Antioxidants (Basel). 2021 Oct;10(10):1595. PMC8533566, F7
Pathway figure: SOD3 Levels Is Detrimental to Retinal Homeostasis
